Enpp6, ectonucleotide pyrophosphatase/phosphodiesterase 6 (Rattus norvegicus)

Lipid-related gene in the LIPID MAPS Proteome Database (LMP013275). Gene ID 306460. UniProt D3ZRI1.

Synonyms: E-NPP 6;
Alternate names: ectonucleotide pyrophosphatase/phosphodiesterase family member 6; NPP-6; E-NPP6; GPC-Cpde; glycerophosphocholine cholinephosphodiesterase; choline-specific glycerophosphodiester phosphodiesterase;
Map Location: 16q11
KEGG pathways: Ether lipid metabolism
GO function: catalytic activity (IEA)
Domains: Alkaline phosphatase-like, alpha/beta/alpha; Alkaline-phosphatase-like, core domain; Ectonucleotide pyrophosphatase/phosphodiesterase family; Type I phosphodiesterase/nucleotide pyrophosphatase/phosphate transferase